MNXR193641: reaction in the MetaNetX namespace

Reaction: CMP + alpha-Neu5Ac-(2->6)-beta-D-Gal-(1->6)-beta-D-Glcl-(1->3)-beta-D-Gal-(1->3)-alpha-D-GalNAc-PP-Und + H(+) = CMP-N-acetyl-beta-neuraminate + beta-D-Gal-(1->6)-beta-D-Glcl-(1->3)-beta-D-Gal-(1->3)-alpha-D-GalNAc-PP-Und
Mass and charge balanced.
Compounds:
- CMP (MNXM1103302; chebi:60377), C9H12N3O8P, charge -2, SMILES NC1=NC(=O)N([C@@H]2O[C@H](COP(=O)([O-])[O-])[C@@H](O)[C@H]2O)C=C1
- alpha-Neu5Ac-(2->6)-beta-D-Gal-(1->6)-beta-D-Glcl-(1->3)-beta-D-Gal-(1->3)-alpha-D-GalNAc-PP-Und (MNXM1132707; metacycM:CPD-24059), C92H149N2O35P2, charge -3, SMILES CC(=O)N[C@H]1[C@@H](OP(=O)([O-])OP(=O)([O-])OC/C=C(/C)CC/C=C(/C)CC/C=C(/C)CC/C=C(/C)CC/C=C(/C)CC/C=C(/C)CC/C=C(/C)CC/C=C(/C)CC/C=C(\C)CC/C=C(\C)CCC=C(C)C)O[C@H](CO)[C@H](O)[C@@H]1O[C@@H]1O[C@H](CO)[C@H](O)[C@H](O[C@@H]2O[C@H](CO[C@@H]3O[C@H](CO[C@]4(C(=O)[O-])C[C@H](O)[C@@H](NC(C)=O)[C@H]([C@H](O)[C@H](O)CO)O4)[C@H](O)[C@H](O)[C@H]3O)[C@@H](O)[C@H](O)[C@H]2O)[C@H]1O
- H(+) (MNXM1; mnx:PROTON), H, charge 1, SMILES [H+]
- CMP-N-acetyl-beta-neuraminate (MNXM1103953; chebi:57812), C20H29N4O16P, charge -2, SMILES CC(=O)N[C@H]1[C@H]([C@H](O)[C@H](O)CO)O[C@](OP(=O)([O-])OC[C@H]2O[C@@H](N3C=CC(N)=NC3=O)[C@H](O)[C@@H]2O)(C(=O)[O-])C[C@@H]1O
- beta-D-Gal-(1->6)-beta-D-Glcl-(1->3)-beta-D-Gal-(1->3)-alpha-D-GalNAc-PP-Und (MNXM1132706; metacycM:CPD-24058), C81H133NO27P2, charge -2, SMILES CC(=O)N[C@H]1[C@@H](OP(=O)([O-])OP(=O)([O-])OC/C=C(/C)CC/C=C(/C)CC/C=C(/C)CC/C=C(/C)CC/C=C(/C)CC/C=C(/C)CC/C=C(/C)CC/C=C(/C)CC/C=C(\C)CC/C=C(\C)CCC=C(C)C)O[C@H](CO)[C@H](O)[C@@H]1O[C@@H]1O[C@H](CO)[C@H](O)[C@H](O[C@@H]2O[C@H](CO[C@@H]3O[C@H](CO)[C@H](O)[C@H](O)[C@H]3O)[C@@H](O)[C@H](O)[C@H]2O)[C@H]1O
EC numbers: 2.4.1

The same reaction in each source database:
- MetaCyc RXN-22081: CMP-N-acetyl-beta-neuraminate + beta-D-Gal-(1->6)-beta-D-Glcl-(1->3)-beta-D-Gal-(1->3)-alpha-D-GalNAc-PP-Und => CMP + alpha-Neu5Ac-(2->6)-beta-D-Gal-(1->6)-beta-D-Glcl-(1->3)-beta-D-Gal-(1->3)-alpha-D-GalNAc-PP-Und + H+
